2-methylisocitrate dehydratase
Rhea reaction RHEA:17941

Enzyme classification: EC 4.2.1.99, 2-methylisocitrate dehydratase
Equation: (2S,3R)-3-hydroxybutane-1,2,3-tricarboxylate = 2-methyl-cis-aconitate + H2O
Left side:
- (2S,3R)-3-hydroxybutane-1,2,3-tricarboxylate: CHEBI:57429; formula C7H7O7, charge -3; SMILES C[C@](O)(C(=O)[O-])[C@H](CC(=O)[O-])C(=O)[O-]
Right side:
- 2-methyl-cis-aconitate [(Z)-but-2-ene-1,2,3-tricarboxylate]: CHEBI:57872; formula C7H5O6, charge -3; SMILES C/C(C(=O)[O-])=C(\CC(=O)[O-])C(=O)[O-]
- H2O [water]: CHEBI:15377; formula H2O, charge 0; SMILES O
Reaction SMILES (left to right): C[C@](O)(C(=O)[O-])[C@H](CC(=O)[O-])C(=O)[O-]>>C/C(C(=O)[O-])=C(\CC(=O)[O-])C(=O)[O-].[H]O[H]
Status: approved, chemically balanced.
Gene Ontology function: GO:0047456 2-methylisocitrate dehydratase activity
Cross-references: EcoCyc 4.2.1.99-RXN; MetaCyc 4.2.1.99-RXN; KEGG R04425
Comment: Published in: "Isolation of 2-methylisocitrate dehydratase, a new enzyme serving in the methylcitric acid cycle for propionate metabolism, from Yarrowia lipolytica." Aoki, H., Uchiyama, H., Umetsu, H., Tabuchi, T. Biosci. Biotechnol. Biochem. 59:1825–1828(1995) Tabuchi, T., Umetsu, H., Aoki, H., Uchiyama, H. "Characteristics of 2-methylisocitrate dehydratase, isolated from Yarrowia lipolytica, in comparison to aconitase." Biosci. Biotechnol. Biochem. 59:2013–2017(1995)
Specific form of: 3-hydroxybutane-1,2,3-tricarboxylate = 2-methyl-cis-aconitate + H2O (RHEA:57500)

Enzymes curated in Swiss-Prot (35 proteins, 33 organisms):
- Escherichia coli (strain K12): acnB, Aconitate hydratase B (P36683; experimental; PMID:12473114)
- Salmonella typhimurium (strain LT2 / SGSC1412 / ATCC 700720): acnA, Aconitate hydratase A (Q8ZP52; experimental; PMID:11294638); acnB, Aconitate hydratase B (Q8ZRS8; experimental; PMID:11294638)
- Bradyrhizobium diazoefficiens (strain JCM 10833 / BCRC 13528 / IAM 13628 / NBRC 14792 / USDA 110): acnA, Aconitate hydratase A (P70920; by similarity)
- Corynebacterium diphtheriae (strain ATCC 700971 / NCTC 13129 / Biotype gravis): acn, Aconitate hydratase A (Q6NH63; by similarity)
- Corynebacterium efficiens (strain DSM 44549 / YS-314 / AJ 12310 / JCM 11189 / NBRC 100395): acn, Aconitate hydratase A (Q8FTA8; by similarity)
- Corynebacterium glutamicum (strain ATCC 13032 / DSM 20300 / JCM 1318 / BCRC 11384 / CCUG 27702 / LMG 3730 / NBRC 12168 / NCIMB 10025 / NRRL B-2784 / 534): acn, Aconitate hydratase A (Q8NQ98; by similarity)
- Corynebacterium jeikeium (strain K411): acn, Aconitate hydratase A (Q4JVM4; by similarity)
- Cupriavidus necator (Alcaligenes eutrophus) (Ralstonia eutropha): acnM, Aconitate hydratase A (Q937N8; by similarity)
- Deinococcus radiodurans (strain ATCC 13939 / DSM 20539 / JCM 16871 / CCUG 27074 / LMG 4051 / NBRC 15346 / NCIMB 9279 / VKM B-1422 / R1): acn, Aconitate hydratase A (Q9RTN7; by similarity)
- Francisella tularensis subsp. holarctica (strain LVS): acn, Aconitate hydratase A (Q2A1K3; by similarity)
- Helicobacter pylori (strain ATCC 700392 / 26695) (Campylobacter pylori): acnB, Aconitate hydratase B (P56418; by similarity)
- Helicobacter pylori (strain J99 / ATCC 700824) (Campylobacter pylori J99): acnB, Aconitate hydratase B (Q9ZL64; by similarity)
- Legionella pneumophila subsp. pneumophila (strain Philadelphia 1 / ATCC 33152 / DSM 7513): acn, Aconitate hydratase A (P37032; by similarity)
- Mycobacterium avium: acn, Aconitate hydratase A (O08451; by similarity)
- Mycobacterium tuberculosis (strain ATCC 25618 / H37Rv): acn, Aconitate hydratase A (O53166; by similarity)
- Mycolicibacterium smegmatis (strain ATCC 700084 / mc(2)155) (Mycobacterium smegmatis): acnA, Aconitate hydratase A (A0QX20; by similarity)
- Pseudomonas aeruginosa (strain ATCC 15692 / DSM 22644 / CIP 104116 / JCM 14847 / LMG 12228 / 1C / PRS 101 / PAO1): acnB, Aconitate hydratase B (Q9I2V5; by similarity); acnA, Aconitate hydratase A (Q9I3F5; by similarity)
- Rickettsia bellii (strain RML369-C): acnA, Aconitate hydratase A (Q1RKD5; by similarity)
- Rickettsia conorii (strain ATCC VR-613 / Malish 7): acnA, Aconitate hydratase A (Q92G90; by similarity)
- Rickettsia felis (strain ATCC VR-1525 / URRWXCal2) (Rickettsia azadi): acnA, Aconitate hydratase A (Q4UK20; by similarity)
- Rickettsia prowazekii (strain Madrid E): acnA, Aconitate hydratase A (Q9ZCF4; by similarity)
- Rickettsia typhi (strain ATCC VR-144 / Wilmington): acnA, Aconitate hydratase A (Q68VV0; by similarity)
- Staphylococcus aureus (strain COL): acnA, Aconitate hydratase A (Q5HG69; by similarity)
- Staphylococcus aureus (strain MRSA252): acnA, Aconitate hydratase A (Q6GH55; by similarity)
- Staphylococcus aureus (strain MSSA476): acnA, Aconitate hydratase A (Q6G9K9; by similarity)
- Staphylococcus aureus (strain MW2): acnA, Aconitate hydratase A (P63434; by similarity)
- Staphylococcus aureus (strain Mu50 / ATCC 700699): acnA, Aconitate hydratase A (P63433; by similarity)
- Staphylococcus aureus (strain N315): acnA, Aconitate hydratase A (P99148; by similarity)
- Staphylococcus epidermidis (strain ATCC 12228 / FDA PCI 1200): acnA, Aconitate hydratase A (Q8CPC2; by similarity)
- Staphylococcus epidermidis (strain ATCC 35984 / DSM 28319 / BCRC 17069 / CCUG 31568 / BM 3577 / RP62A): acnA, Aconitate hydratase A (Q5HPJ0; by similarity)
- Streptococcus mutans serotype c (strain ATCC 700610 / UA159): acn, Aconitate hydratase A (Q59938; by similarity)
- Synechocystis sp. (strain ATCC 27184 / PCC 6803 / Kazusa): acnB, Aconitate hydratase B (P74582; by similarity)
- Thermus thermophilus (strain ATCC 27634 / DSM 579 / HB8): acoA, Aconitate hydratase A (Q5SMF6; by similarity)

Literature: PMID:12473114
